Cofactor and Prosthetic Group Biosynthesis in an unnamed organism (part 2 of 2)
Subsystem of  (BioModels MODEL2408040001), a genome-scale metabolic model of an unnamed organism. It holds 213 reactions and 169 genes.

108. uroporphyrinogen decarboxylase (uroporphyrinogen III) (UPPDC1), EC 4.1.1.37
   4 H+ + Uroporphyrinogen III -> 4 CO2 + Coproporphyrinogen III  (cytoplasm)
   Genes: SCO6031

109. Oxygen Independent coproporphyrinogen-III oxidase (CPPPGO2), EC 1.3.98.3, 1.3.99.22
   2 S-Adenosyl-L-methionine + Coproporphyrinogen III -> 2 CO2 + 2 5'-Deoxyadenosine + 2 L-Methionine + Protoporphyrinogen IX  (cytoplasm)
   Genes: SCO2559

110. protoporphyrinogen oxidase (aerobic) (PPPGO), EC 1.3.3.4
   1.5 O2 + Protoporphyrinogen IX -> 3 H2O + Protoporphyrin  (cytoplasm)
   Genes: SCO6041

111. 4-amino-5-hydroxymethyl-2-methylpyrimidine synthetase (AHMMPS)
   2 H+ + 5-amino-1-(5-phospho-D-ribosyl)imidazole -> Phosphate + 4-Amino-5-hydroxymethyl-2-methylpyrimidine + Glycolaldehyde  (cytoplasm)
   Genes: SCO3928

112. hydroxymethylpyrimidine kinase (ATP) (HMPK1), EC 2.7.1.49
   ATP + 4-Amino-5-hydroxymethyl-2-methylpyrimidine -> H+ + ADP + 4-Amino-2-methyl-5-phosphomethylpyrimidine  (cytoplasm)
   Genes: SCO5563

113. phosphomethylpyrimidine kinase (PMPK), EC 2.7.4.7
   ATP + 4-Amino-2-methyl-5-phosphomethylpyrimidine -> ADP + 2-Methyl-4-amino-5-hydroxymethylpyrimidine diphosphate  (cytoplasm)
   Genes: SCO5563

114. hydroxymethylpyrimidine kinase (CTP) (HMPK2), EC 2.7.1.49
   4-Amino-5-hydroxymethyl-2-methylpyrimidine + CTP -> H+ + 4-Amino-2-methyl-5-phosphomethylpyrimidine + CDP  (cytoplasm)
   Genes: SCO5563

115. hydroxymethylpyrimidine kinase (UTP) (HMPK3), EC 2.7.1.49
   UTP + 4-Amino-5-hydroxymethyl-2-methylpyrimidine -> H+ + UDP + 4-Amino-2-methyl-5-phosphomethylpyrimidine  (cytoplasm)
   Genes: SCO5563

116. hydroxymethylpyrimidine kinase (GTP) (HMPK4), EC 2.7.1.49
   GTP + 4-Amino-5-hydroxymethyl-2-methylpyrimidine -> H+ + GDP + 4-Amino-2-methyl-5-phosphomethylpyrimidine  (cytoplasm)
   Genes: SCO5563

117. dihydroneopterin aldolase reversible (DHNPA2r), EC 4.1.2.25
   Dihydroneopterin <-> Glycolaldehyde + 6-hydroxymethyl dihydropterin  (cytoplasm)
   Genes: SCO3400

118. 6-hydroxymethyl-dihydropterin pyrophosphokinase (HPPK2), EC 2.7.6.3
   ATP + 6-hydroxymethyl dihydropterin -> H+ + AMP + 6-hydroxymethyl-dihydropterin pyrophosphate  (cytoplasm)
   Genes: SCO3401

119. aspartate 1-decarboxylase (ASP1DC), EC 4.1.1.11
   H+ + L-Aspartate -> CO2 + beta-Alanine  (cytoplasm)
   Genes: SCO0978 and SCO3416

120. pantothenate synthase (PANTS), EC 6.3.2.1
   beta-Alanine + ATP + (R)-Pantoate -> H+ + AMP + Diphosphate + (R)-Pantothenate  (cytoplasm)
   Genes: SCO3383

121. pantothenate kinase (PNTK), EC 2.7.1.33
   ATP + (R)-Pantothenate -> H+ + ADP + D-4'-Phosphopantothenate  (cytoplasm)
   Genes: SCO3380 or SCO4738

122. phosphopantothenate-cysteine ligase (PPNCL2), EC 6.3.2.5
   L-Cysteine + CTP + D-4'-Phosphopantothenate -> H+ + Diphosphate + CMP + N-((R)-4-Phosphopantothenoyl)-L-cysteine  (cytoplasm)
   Genes: SCO1477

123. phosphopantothenoylcysteine decarboxylase (PPCDC), EC 4.1.1.36
   H+ + N-((R)-4-Phosphopantothenoyl)-L-cysteine -> CO2 + Pantetheine 4'-phosphate  (cytoplasm)
   Genes: SCO1477

124. L-aspartate oxidase (ASPO5), EC 1.5.99
   L-Aspartate + Fumarate -> H+ + Succinate + Iminoaspartate  (cytoplasm)
   Genes: SCO3382

125. quinolinate synthase (QULNS), EC 2.5.1.72
   Dihydroxyacetone phosphate + Iminoaspartate -> 2 H2O + Phosphate + Quinolinate  (cytoplasm)
   Genes: SCO2162

126. nicotinate-nucleotide diphosphorylase (carboxylating) (NNDPR), EC 2.4.2.19
   2 H+ + 5-Phospho-alpha-D-ribose 1-diphosphate + Quinolinate -> CO2 + Diphosphate + Nicotinate D-ribonucleotide  (cytoplasm)
   Genes: SCO3381

127. Nicotinate-nucleotide dimethylbenzimidazole phosphoribosyltransferase (NNDMBRT), EC 2.4.2.21
   5,6-Dimethylbenzimidazole + Nicotinate D-ribonucleotide -> H+ + Nicotinate + N1-(5-Phospho-alpha-D-ribosyl)-5,6-dimethylbenzimidazole  (cytoplasm)
   Genes: SCO1554 or SCO2175

128. alpha-ribazole 5-phosphate phosphatase (RZ5PP), EC 3.1.3.73
   H2O + N1-(5-Phospho-alpha-D-ribosyl)-5,6-dimethylbenzimidazole -> Phosphate + N1-(alpha-D-ribosyl)-5,6-dimethylbenzimidazole  (cytoplasm)

129. nicotinic acid mononucleotide pyrophosphorylase (NAMNPP), EC 2.4.2.11
   H2O + ATP + Nicotinate + 5-Phospho-alpha-D-ribose 1-diphosphate -> Diphosphate + ADP + Phosphate + Nicotinate D-ribonucleotide  (cytoplasm)
   Genes: SCO0171 or SCO2917

130. L-aspartate oxidase (ASPO6), EC 1.4.3.16
   O2 + L-Aspartate -> H+ + Hydrogen peroxide + Iminoaspartate  (cytoplasm)
   Genes: SCO3382

131. chorismate futalosine-lyase (CFL)
   H+ + Phosphoenolpyruvate + chorismate + Inosine -> H2O + CO2 + Pyruvate + Phosphate + futalosine  (cytoplasm)
   Genes: SCO4506

132. futalosine hydrolase (FUTALH), EC 3.2.2.26
   H2O + futalosine -> de-Hypoxanthine futalosine + Hypoxanthine  (cytoplasm)
   Genes: SCO4327

133. de-hypoxanthine futalosine synthase (DHFUTALS)
   Nicotinamide adenine dinucleotide + de-Hypoxanthine futalosine -> H+ + Nicotinamide adenine dinucleotide - reduced + Cyclic de-hypoxanthine futalosine  (cytoplasm)
   Genes: SCO4550

134. 1,4-dihydroxy-6-naphthoate synthase (DHNAS)
   Cyclic de-hypoxanthine futalosine -> D-Glyceraldehyde + 1,4-Dihydroxy-6-naphthoate  (cytoplasm)
   Genes: SCO4326

135. 1,4-dihydroxynaphthoate isomerization (hypothetical reaction) (DHNAI)
   1,4-Dihydroxy-6-naphthoate -> 1,4-Dihydroxy-2-naphthoate  (cytoplasm)

136. cobalt-precorrin-8X methylmutase (CPC8MM), EC 5.4.1.2
   cobalt-precorrin 8 <-> Cobyrinic acid  (cytoplasm)
   Genes: SCO3282

137. Cob(II)yrinate a,c-diamide synthase (glutamine-hydrolysing) (CYRDAS), EC 6.3.5.11
   H2O + 2 ATP + 2 L-Glutamine + Cobyrinic acid -> H+ + 2 L-Glutamate + Diphosphate + 2 ADP + Cob(II)yrinate a,c diamide  (cytoplasm)
   Genes: SCO1852

138. cyclic pyranopterin monophosphate synthase (CPMPS), EC 4.1.99.18
   H2O + GTP -> Diphosphate + cyclic pyranopterin monophosphate  (cytoplasm)
   Genes: SCO1821 and SCO3180

139. 3,4-Dihydroxy-2-butanone-4-phosphate synthase (DB4PS), EC 4.1.99.12
   D-Ribulose 5-phosphate -> H+ + Formate + 3,4-dihydroxy-2-butanone 4-phosphate  (cytoplasm)
   Genes: SCO1441

140. riboflavin synthase (RBFSa), EC 2.5.1.9
   3,4-dihydroxy-2-butanone 4-phosphate + 4-(1-D-Ribitylamino)-5-aminouracil -> 2 H2O + Phosphate + 6,7-Dimethyl-8-(1-D-ribityl)lumazine  (cytoplasm)
   Genes: SCO1440

141. riboflavin synthase (RBFSb), EC 2.5.1.9
   2 6,7-Dimethyl-8-(1-D-ribityl)lumazine -> Riboflavin + 4-(1-D-Ribitylamino)-5-aminouracil  (cytoplasm)
   Genes: SCO1443

142. flavin reductase (FLVR), EC 1.5.1.30
   Nicotinamide adenine dinucleotide phosphate - reduced + H+ + Riboflavin -> Nicotinamide adenine dinucleotide phosphate + Reduced riboflavin  (cytoplasm)
   Genes: SCO6102

143. riboflavin kinase (RBFK), EC 2.7.1.26
   ATP + Riboflavin -> H+ + ADP + FMN  (cytoplasm)
   Genes: SCO5711

144. FMN adenylyltransferase (FMNAT), EC 2.7.7.2
   H+ + ATP + FMN -> Diphosphate + Flavin adenine dinucleotide oxidized  (cytoplasm)
   Genes: SCO5711

145. FMN reductase (FMNRx), EC 1.5.1.-, 1.5.1.36, 1.5.1.39
   H+ + Nicotinamide adenine dinucleotide - reduced + FMN -> Nicotinamide adenine dinucleotide + Reduced FMN  (cytoplasm)
   Genes: SCO3295

146. 5,6-dimethylbenzimidazole synthase (DMBZIDS), EC 1.14.99.40
   O2 + Reduced FMN -> 5,6-Dimethylbenzimidazole + Dialuric acid + D-Erythrose 4-phosphate  (cytoplasm)

147. Erythrose 4-phosphate dehydrogenase (E4PD), EC 1.2.1.72
   H2O + Nicotinamide adenine dinucleotide + D-Erythrose 4-phosphate <-> 2 H+ + Nicotinamide adenine dinucleotide - reduced + 4-Phospho-D-erythronate  (cytoplasm)
   Genes: SCO1947 or SCO7040 or SCO7511

148. FMN reductase (FMNRx2), EC 1.5.1.-, 1.5.1.38, 1.5.1.39
   Nicotinamide adenine dinucleotide phosphate - reduced + H+ + FMN -> Nicotinamide adenine dinucleotide phosphate + Reduced FMN  (cytoplasm)
   Genes: SCO3295 or SCO6102

149. Deaminido NAD diphosphatase (DNADDP), EC 3.6.1.22
   H2O + Deamino-NAD+ -> 2 H+ + AMP + Nicotinate D-ribonucleotide  (cytoplasm)
   Genes: SCO5186

150. 1-Deoxy-D-xylulose kinase (DXYLK), EC 2.7.1
   ATP + 1-deoxy-D-xylulose -> H+ + ADP + 1-deoxy-D-xylulose 5-phosphate  (cytoplasm)
   Genes: SCO1170 or SCO2462

151. FAD reductase (FADRx2), EC 1.5.1.30, 1.5.1.45
   Nicotinamide adenine dinucleotide phosphate - reduced + H+ + Flavin adenine dinucleotide oxidized -> Nicotinamide adenine dinucleotide phosphate + Flavin adenine dinucleotide reduced  (cytoplasm)
   Genes: SCO6102

152. GDP diphosphokinase (GDPDPK), EC 2.7.6.5
   ATP + GDP -> H+ + AMP + Guanosine 3',5'-bis(diphosphate)  (cytoplasm)
   Genes: SCO1513 or SCO5794

153. guanosine-3',5'-bis(diphosphate) 3'-diphosphatase (PPGPPDP), EC 3.1.7.2
   H2O + Guanosine 3',5'-bis(diphosphate) -> Diphosphate + GDP  (cytoplasm)
   Genes: SCO1513 or SCO5794

154. glutathione hydralase (GTHRDH)
   H2O + Reduced glutathione -> L-Glutamate + Cys-Gly  (cytoplasm)
   Genes: SCO5945 or SCO6407 or SCO6444

155. GTP cyclohydrolase I (GTPCI), EC 3.5.4.16
   H2O + GTP -> H+ + Formate + 2-Amino-4-hydroxy-6-(erythro-1,2,3-trihydroxypropyl)dihydropteridine triphosphate  (cytoplasm)
   Genes: SCO3403

156. alkaline phosphatase (Dihydroneopterin) (AKP1), EC 3.1.3.1
   3 H2O + 2-Amino-4-hydroxy-6-(erythro-1,2,3-trihydroxypropyl)dihydropteridine triphosphate -> 2 H+ + 3 Phosphate + Dihydroneopterin  (cytoplasm)
   Genes: SCO0828 or SCO1290 or SCO2068 or SCO2286

157. Dihydroneopterin epimerase (DHNPTE)
   Dihydroneopterin <-> Dihydromonapterin  (cytoplasm)
   Genes: SCO3400

158. GTP cyclohydrolase II (25drapp) (GTPCII2), EC 3.5.4.25
   3 H2O + GTP -> 2 H+ + Diphosphate + Formate + 2,5-Diamino-6-(ribosylamino)-4-(3H)-pyrimidinone 5'-phosphate  (cytoplasm)
   Genes: SCO1441 or SCO2687

159. diaminohydroxyphosphoribosylaminopryrimidine deaminase (25drapp) (DHPPDA2), EC 3.5.4.26
   H+ + H2O + 2,5-Diamino-6-(ribosylamino)-4-(3H)-pyrimidinone 5'-phosphate -> Ammonium + 5-Amino-6-(5'-phosphoribosylamino)uracil  (cytoplasm)
   Genes: SCO2688

160. 5-amino-6-(5-phosphoribosylamino)uracil reductase (APRAUR), EC 1.1.1.193
   Nicotinamide adenine dinucleotide phosphate - reduced + H+ + 5-Amino-6-(5'-phosphoribosylamino)uracil -> Nicotinamide adenine dinucleotide phosphate + 5-Amino-6-(5'-phosphoribitylamino)uracil  (cytoplasm)
   Genes: SCO2688 or SCO6058 or SCO4106

161. pyrimidine phosphatase (PMDPHT), EC 3.1.3.-, 3.1.3.104
   H2O + 5-Amino-6-(5'-phosphoribitylamino)uracil -> Phosphate + 4-(1-D-Ribitylamino)-5-aminouracil  (cytoplasm)

162. GTP cyclohydrolase III (2a5farapp) (GTPCIII2)
   2 H2O + GTP -> H+ + Diphosphate + 2-Amino-5-formylamino-6-(5-phospho-D-ribosylamino)pyrimidin-4(3H)-one  (cytoplasm)
   Genes: SCO6655

163. GTP diphosphokinase (GTPDPK), EC 2.7.6.5
   ATP + GTP -> H+ + AMP + Guanosine 3'-diphosphate 5'-triphosphate  (cytoplasm)
   Genes: SCO1513 or SCO5794

164. guanosine 3'-diphosphate 5'-triphosphate 3'-diphosphatase (GDPTPDP), EC 3.1.7.2
   H2O + Guanosine 3'-diphosphate 5'-triphosphate -> Diphosphate + GTP  (cytoplasm)
   Genes: SCO1513 or SCO5794

165. guanosine-5'-triphosphate,3'-diphosphate diphosphatase (GTPDPDP), EC 3.6.1.40
   H2O + Guanosine 3'-diphosphate 5'-triphosphate -> H+ + Phosphate + Guanosine 3',5'-bis(diphosphate)  (cytoplasm)
   Genes: SCO3093 or SCO3348

166. 1L-myo-inositol 2-Acetamido-2-deoxy-D-glucopyranoside synthesis (UDP-GlcNAc) (IACGAMS2)
   H2O + UDP-N-acetyl-D-glucosamine + 1L-myo-Inositol 1-phosphate -> H+ + Phosphate + UDP + 1D-myo-inositol 2-Acetamido-2-deoxy-D-glucopyranoside  (cytoplasm)
   Genes: SCO4204

167. 1L-myo-inositol 2-Acetamido-2-deoxy-D-glucopyranoside deacetylase (IGAMD)
   H2O + 1D-myo-inositol 2-Acetamido-2-deoxy-D-glucopyranoside -> Acetate + 1D-myo-inositol 2-deoxy-D-glucopyranoside  (cytoplasm)
   Genes: SCO5126 or SCO4967

168. cys-1L-myo-inositol 2-deoxy-D-glucopyranoside synthase (CIGAMS)
   ATP + L-Cysteine + 1D-myo-inositol 2-deoxy-D-glucopyranoside -> 2 H+ + AMP + Diphosphate + cys-1D-myo-inositol 2-deoxy-D-glucopyranoside  (cytoplasm)
   Genes: SCO1663

169. mycothiol synthase (MSHS)
   Acetyl-CoA + cys-1D-myo-inositol 2-deoxy-D-glucopyranoside -> Coenzyme A + mycothiol (reduced)  (cytoplasm)
   Genes: SCO4151

170. mycothiol reductase (nadp dependent) (MYCTR)
   Nicotinamide adenine dinucleotide phosphate + 2 mycothiol (reduced) <-> Nicotinamide adenine dinucleotide phosphate - reduced + H+ + mycothiol (oxidized - dimer)  (cytoplasm)

171. Lipoate-ATP adenylate transferase (LIPATPT), EC 2.7.7.63, 6.3.1.20
   ATP + Lipoate -> Diphosphate + lipoyl-AMP  (cytoplasm)
   Genes: SCO6423

172. Lipoyl-adenylate protein ligase (LIPAMPL)
   lipoyl-AMP -> H+ + AMP + lipoate (protein bound)  (cytoplasm)
   Genes: SCO6423

173. Lipoyl(octanoyl) transferase (LIPOCT)
   H+ + Octanoyl-ACP (n-C8:0ACP) -> acyl carrier protein + octanoate (protein bound)  (cytoplasm)
   Genes: SCO2193

174. Malonyl-[ACP] methyltransferase (MALACPMT)
   S-Adenosyl-L-methionine + Malonyl-[acyl-carrier protein] -> S-Adenosyl-L-homocysteine + Malonyl-[acyl-carrier protein] methyl ester  (cytoplasm)

175. 3-Oxo-glutaryl-[ACP] methyl ester synthase (OGMEACPS2)
   H+ + Malonyl-[acyl-carrier protein] + Malonyl-[acyl-carrier protein] methyl ester -> CO2 + acyl carrier protein + 3-Oxo-glutaryl-[acyl-carrier protein] methyl ester  (cytoplasm)
   Genes: SCO0548 or (SCO2390 or SCO1266)

176. 3-Oxo-glutaryl-[ACP] methyl ester reductase (OGMEACPR), EC 1.1.1.100
   Nicotinamide adenine dinucleotide phosphate - reduced + H+ + 3-Oxo-glutaryl-[acyl-carrier protein] methyl ester -> Nicotinamide adenine dinucleotide phosphate + 3-Hydroxyglutaryl-[acyl-carrier protein] methyl ester  (cytoplasm)
   Genes: SCO0330 or SCO1345 or SCO1346 or SCO1815 or SCO1831 or SCO4501 or SCO4681

177. 3-Oxo-glutaryl-[ACP] methyl ester dehydratase (OGMEACPD), EC 4.2.1.59
   3-Hydroxyglutaryl-[acyl-carrier protein] methyl ester -> H2O + Enoylglutaryl-[acyl-carrier protein] methyl ester  (cytoplasm)

178. Enoylglutaryl-[ACP] methyl ester reductase (EGMEACPR), EC 1.3.1.10
   Nicotinamide adenine dinucleotide phosphate - reduced + H+ + Enoylglutaryl-[acyl-carrier protein] methyl ester -> Nicotinamide adenine dinucleotide phosphate + Glutaryl-[acyl-carrier protein] methyl ester  (cytoplasm)
   Genes: SCO1814

179. 3-Oxo-pimeloyl-[ACP] methyl ester synthase (OPMEACPS), EC 2.3.1.41
   H+ + Malonyl-[acyl-carrier protein] + Glutaryl-[acyl-carrier protein] methyl ester -> CO2 + acyl carrier protein + 3-Oxo-pimeloyl-[acyl-carrier protein] methyl ester  (cytoplasm)
   Genes: SCO0548 or (SCO2390 or SCO1266)

180. 3-Oxo-pimeloyl-[ACP] methyl ester reductase (OPMEACPR), EC 1.1.1.100
   Nicotinamide adenine dinucleotide phosphate - reduced + H+ + 3-Oxo-pimeloyl-[acyl-carrier protein] methyl ester -> Nicotinamide adenine dinucleotide phosphate + 3-Hydroxypimeloyl-[acyl-carrier protein] methyl ester  (cytoplasm)
   Genes: SCO0330 or SCO1345 or SCO1346 or SCO1815 or SCO1831 or SCO4501 or SCO4681

181. 3-Oxo-pimeloyl-[ACP] methyl ester dehydratase (OPMEACPD), EC 4.2.1.59
   3-Hydroxypimeloyl-[acyl-carrier protein] methyl ester -> H2O + Enoylpimeloyl-[acyl-carrier protein] methyl ester  (cytoplasm)

182. Enoylpimeloyl-[ACP] methyl ester reductase (EPMEACPR), EC 1.3.1.10
   Nicotinamide adenine dinucleotide phosphate - reduced + H+ + Enoylpimeloyl-[acyl-carrier protein] methyl ester -> Nicotinamide adenine dinucleotide phosphate + Pimeloyl-[acyl-carrier protein] methyl ester  (cytoplasm)
   Genes: SCO1814

183. Pimeloyl-[ACP] methyl ester esterase (PMEACPE), EC 3.1.1.85
   H2O + Pimeloyl-[acyl-carrier protein] methyl ester -> Pimeloyl-[acyl-carrier protein] + Methanol  (cytoplasm)

184. 3-methyl-2-oxobutanoate hydroxymethyltransferase (MOHMT), EC 2.1.2.11
   H2O + 3-Methyl-2-oxobutanoate + 5,10-Methylenetetrahydrofolate -> 5,6,7,8-Tetrahydrofolate + 2-Dehydropantoate  (cytoplasm)
   Genes: SCO2256

185. 2-dehydropantoate 2-reductase (DPR), EC 1.1.1.169
   Nicotinamide adenine dinucleotide phosphate - reduced + H+ + 2-Dehydropantoate -> Nicotinamide adenine dinucleotide phosphate + (R)-Pantoate  (cytoplasm)
   Genes: SCO6562

186. NAD diphosphatase (NADDP), EC 3.6.1.22
   H2O + Nicotinamide adenine dinucleotide -> 2 H+ + AMP + NMN  (cytoplasm)
   Genes: SCO5186

187. nicotinamide-nucleotide adenylyltransferase (NMNAT), EC 2.7.7.1
   H+ + ATP + NMN -> Nicotinamide adenine dinucleotide + Diphosphate  (cytoplasm)
   Genes: SCO2579

188. NAD kinase (NADK), EC 2.7.1.23
   Nicotinamide adenine dinucleotide + ATP -> H+ + Nicotinamide adenine dinucleotide phosphate + ADP  (cytoplasm)
   Genes: SCO1781

189. NAD synthase (nh3) (NADS1), EC 6.3.1.5
   Ammonium + ATP + Deamino-NAD+ -> H+ + Nicotinamide adenine dinucleotide + AMP + Diphosphate  (cytoplasm)
   Genes: SCO0506

190. NAD synthase (glutamine-hydrolysing) (NADS2), EC 6.3.5.1
   H2O + ATP + L-Glutamine + Deamino-NAD+ -> H+ + Nicotinamide adenine dinucleotide + L-Glutamate + AMP + Diphosphate  (cytoplasm)
   Genes: SCO2238

191. nicotinamidase (NNAM), EC 3.5.1.19
   H2O + Nicotinamide -> Ammonium + Nicotinate  (cytoplasm)
   Genes: SCO2918

192. Octanoate non-lipoylated apo domain ligase (OCTNLL)
   H+ + ATP + octanoate (n-C8:0) -> AMP + Diphosphate + octanoate (protein bound)  (cytoplasm)
   Genes: SCO6423

193. pyridoxamine kinase (PYDAMK), EC 2.7.1.35
   ATP + Pyridoxamine -> H+ + ADP + Pyridoxamine 5'-phosphate  (cytoplasm)

194. pyridoxal kinase (PYDXK), EC 2.7.1.35
   ATP + Pyridoxal -> H+ + ADP + Pyridoxal 5'-phosphate  (cytoplasm)

195. pyridoxine kinase (PYDXNK), EC 2.7.1.35
   ATP + Pyridoxine -> H+ + ADP + Pyridoxine 5'-phosphate  (cytoplasm)

196. pyridoxine 5'-phosphate oxidase (PDX5POi), EC 1.4.3.5
   O2 + Pyridoxine 5'-phosphate -> Hydrogen peroxide + Pyridoxal 5'-phosphate  (cytoplasm)
   Genes: SCO4387 or SCO4418

197. Pyridoxal 5-phosphate synthase (PYDXPS)
   L-Glutamine + Dihydroxyacetone phosphate + D-Ribulose 5-phosphate -> H+ + 3 H2O + L-Glutamate + Phosphate + Pyridoxal 5'-phosphate  (cytoplasm)
   Genes: SCO1522 and SCO1523

198. threonine-phosphate synthase (THRPS), EC 2.7.1.177
   ATP + L-Threonine -> H+ + ADP + L-Threonine O-3-phosphate  (cytoplasm)

199. threonine-phosphate decarboxylase (THRPD), EC 4.1.1.81
   H+ + L-Threonine O-3-phosphate -> CO2 + D-1-Aminopropan-2-ol O-phosphate  (cytoplasm)

200. thiamine kinase (TMK), EC 2.7.1.89
   ATP + Thiamin -> H+ + ADP + Thiamin monophosphate  (cytoplasm)

201. tyrosine lyase (TYRL), EC 4.1.99.19
   Nicotinamide adenine dinucleotide phosphate - reduced + S-Adenosyl-L-methionine + L-Tyrosine -> H+ + Nicotinamide adenine dinucleotide phosphate + 5'-Deoxyadenosine + L-Methionine + dehydroglycine + p-Cresol  (cytoplasm)
   Genes: SCO2109

202. acyl-carrier-protein phosphodiesterase (actinorhodin) (ACPpdsact), EC 3.1.4.14
   acyl carrier protein (specific to actinorhodin PKS) + H2O -> H+ + Pantetheine 4'-phosphate + apoprotein [acyl carrier protein] (ACT)  (cytoplasm)
   Genes: SCO0046

203. acyl-carrier protein synthase (actinorhodin) (ACPSact), EC 2.7.8.7
   Coenzyme A + apoprotein [acyl carrier protein] (ACT) -> acyl carrier protein (specific to actinorhodin PKS) + H+ + Adenosine 3',5'-bisphosphate  (cytoplasm)
   Genes: SCO4744

204. acyl-carrier-protein phosphodiesterase (calcium-dependent antibiotics) (ACPpdscda), EC 3.1.4.14
   H2O + acyl carrier protein (specific to CDA) -> H+ + Pantetheine 4'-phosphate + apoprotein [acyl carrier protein] (CDA)  (cytoplasm)
   Genes: SCO0046

205. acyl-carrier protein synthase (calcium-dependent antibiotics) (ACPScda), EC 2.7.8.7
   Coenzyme A + apoprotein [acyl carrier protein] (CDA) -> H+ + acyl carrier protein (specific to CDA) + Adenosine 3',5'-bisphosphate  (cytoplasm)
   Genes: SCO6673

206. acyl-carrier-protein phosphodiesterase (redL) (ACPpdsredL), EC 3.1.4.14
   H2O + acyl carrier protein (specific to RED(redL)) -> H+ + Pantetheine 4'-phosphate + apoprotein [acyl carrier protein] (RED - redL)  (cytoplasm)
   Genes: SCO0046

207. acyl-carrier protein synthase (redL) (ACPSredL), EC 2.7.8.7
   Coenzyme A + apoprotein [acyl carrier protein] (RED - redL) -> H+ + acyl carrier protein (specific to RED(redL)) + Adenosine 3',5'-bisphosphate  (cytoplasm)
   Genes: SCO4744

208. acyl-carrier-protein phosphodiesterase (redN) (ACPpdsredN), EC 3.1.4.14
   H2O + acyl carrier protein (specific to RED(redN)) -> H+ + Pantetheine 4'-phosphate + apoprotein [acyl carrier protein] (RED - redN)  (cytoplasm)
   Genes: SCO0046

209. acyl-carrier protein synthase (redN) (ACPSredN), EC 2.7.8.7
   Coenzyme A + apoprotein [acyl carrier protein] (RED - redN) -> H+ + acyl carrier protein (specific to RED(redN)) + Adenosine 3',5'-bisphosphate  (cytoplasm)
   Genes: SCO4744

210. acyl-carrier-protein phosphodiesterase (redQ) (ACPpdsredQ), EC 3.1.4.14
   H2O + acyl carrier protein (specific to RED(redQ)) -> H+ + Pantetheine 4'-phosphate + apoprotein [acyl carrier protein] (RED - redQ)  (cytoplasm)
   Genes: SCO0046

211. acyl-carrier protein synthase (redQ) (ACPSredQ), EC 2.7.8.7
   Coenzyme A + apoprotein [acyl carrier protein] (RED - redQ) -> H+ + acyl carrier protein (specific to RED(redQ)) + Adenosine 3',5'-bisphosphate  (cytoplasm)
   Genes: SCO4744

212. peptidyl-carrier-protein phosphodiesterase (redO) (PCPpdsredO), EC 3.1.4.14
   H2O + peptidyl carrier protein (redO) -> H+ + Pantetheine 4'-phosphate + apoprotein  (cytoplasm)
   Genes: SCO0046

213. peptidyl-carrier protein synthase (redO) (PCPSredO), EC 2.7.8.7
   Coenzyme A + apoprotein -> H+ + Adenosine 3',5'-bisphosphate + peptidyl carrier protein (redO)  (cytoplasm)
   Genes: SCO5883